ZNF473 (zinc finger protein 473)
Homo sapiens, CollecTRI2

Regulator class: DNA-binding transcription factor
Content: signed links from curated resources and from text mining of abstracts (ExTRI2); counts in brackets are statements of an increase or a decrease

Targets with no sign in the literature, given a positive sign by the database's default rules (1):
- LSM11 (LSM11, U7 small nuclear RNA associated): ExTRI2; PMID 16714279
